VMA5 (SGD:S000001563)
Organism: Saccharomyces cerevisiae S288C
Type: Gene Ontology causal activity model

Annotated activities:
- VMA5 acts in vacuolar acidification [PMID 9442887]
- VMA5 has proton-transporting ATPase activity, rotational mechanism [PMID 10224039]
Other statements:
- VMA5 (located in fungal-type vacuole membrane) [PMID 26928762]
- VMA5 (part of vacuolar proton-transporting V-type ATPase, V1 domain) [PMID 9442887]